7,8-dihydroneopterin triphosphate biosynthesis in Caulobacter vibrioides (strain ATCC 19089 / CIP 103742 / CB 15) (Caulobacter crescentus)

Class: Cofactor biosynthesis

Sub-pathway: 7,8-dihydroneopterin triphosphate from GTP
Step 1 of 1: GTP cyclohydrolase 1, gene folE (CC_0459), UniProt Q9AAY3, EC 3.5.4.16
  GTP + H2O = 7,8-dihydroneopterin 3'-triphosphate + formate + H(+) [RHEA:17473]
  Evidence for the pathway: by sequence model
